MNXR147735: ATP:N-acyl-D-mannosamine 6-phosphotransferase

Reaction: ATP (MNXM3) + N-Acyl-D-mannosamine (MNXM731943) = ADP (MNXM40333) + N-acyl-D-mannosamine 6-phosphate (MNXM733791)
Not balanced or not checked.
Compounds:
- ATP (MNXM3; chebi:30616), C10H12N5O13P3, charge -4, SMILES NC1=NC=NC2=C1N=CN2[C@@H]1O[C@H](COP(=O)([O-])OP(=O)([O-])OP(=O)([O-])[O-])[C@@H](O)[C@H]1O
- N-Acyl-D-mannosamine (MNXM731943; seedM:cpd11714), C7H12NO6*, charge 0, SMILES [*]C(=O)N[C@@H]1C(O)O[C@H](CO)[C@@H](O)[C@@H]1O
- ADP (MNXM40333; chebi:456216), C10H12N5O10P2, charge -3, SMILES NC1=NC=NC2=C1N=CN2[C@@H]1O[C@H](COP(=O)([O-])OP(=O)([O-])[O-])[C@@H](O)[C@H]1O
- N-acyl-D-mannosamine 6-phosphate (MNXM733791; chebi:62169), C7H13NO9P*, charge 0, SMILES [*]C(=O)N[C@@H]1C(O)O[C@H](COP(=O)(O)O)[C@@H](O)[C@@H]1O
EC numbers: 2.7.1.60 (N-acylmannosamine kinase)

The same reaction in each source database:
- ModelSEED rxn06206 (ATP:N-acyl-D-mannosamine 6-phosphotransferase; R02650): ATP + N-Acyl-D-mannosamine = ADP + H+ + N-Acyl-D-mannosamine 6-phosphate
